Glutathionylation chemistry promotes interleukin-1 beta-mediated glycolytic reprogramming and pro-inflammatory signaling in lung epithelial cells
Glutathionylation chemistry promotes interleukin-1 beta-mediated glycolytic reprogramming and pro-inflammatory signaling in lung epithelial cells. Reem Aboushousha, et al. FASEB J. ;35(5):e21525-e21525. PMC8073242, F4

Multi-omics integration of KEGG pathways affected in airway basal cells stimulated with IL1B that are affected by GLRX status. Visualization of hits in the TCA cycle and glycolysis pathway identified in the -omics platforms described in –. A, Glycolysis pathway; right panel shows the total metabolites and left panel shows the microarray gene expression data as well as glutathionylated protein hits in each of the four groups (present; green, absent; white). ## Metabolites measured are hexose-6 phosphate (top) and phosphoglycerate (bottom). Hk1: hexokinase1, Pfk: phosphofructokinase, Aldoa: fructose-bisphosphate aldolase A, Tpi1: triosephosphate isomerase, Pgk1: phosphoglycerate kinase1, Gapdh: glyceraldehyde-3-phosphate dehydrogenase, Pgam1: phosphoglycerate mutase1, Eno1: enolase1, Pkm: pyruvate kinase M, Ldha: lactate dehydrogenase A, HK1: hexokinase1, GPI: glucose-6-phosphate isomerase, PFK: phosphofructokinase, ALDOA: Fructose-bisphosphate aldolase, TPI1: triosephosphate isomerase, GAPDH: glyceraldehyde-3-phosphate dehydrogenase, PGK1: phosphoglycerate kinase1, PGAM1: phosphoglycerate mutase 1, ENO1: alpha-enolase, PKM: pyruvate kinase M, LDHA: L-lactate dehydrogenase A B, TCA cycle; bottom panel shows the total metabolites and top panel shows the microarray gene expression data as well as glutathionylated protein hits in each of the four groups (present; green, absent; white). Csl: citrate synthase, Aco2: aconitate hydratase, mitochondrial, Idh2: isocitrate dehydrogenase, mitochondrial, Ogdh: 2-oxoglutarate dehydrogenase, mitochondrial, Suclg2: succinate coA ligase, subunit G, Sdhd: succinate dehydrogenase, mitochondrial, Mdh2: malate dehydrogenase, mitochondrial. CS: citrate synthase, ACO2: aconitate hydratase, IDH2: isocitrate dehydrogenase, OGDH: 2-oxoglutarate dehydrogenase, SDH: succinate dehydrogenase, FH: fumarate hydratase, MDH2: malate dehydrogenase, mitochondrial. *P < .05, ** P < .01, *** P < .001, **** P < .0001 (ANOVA)

Possible Homo sapiens genes, matched automatically to the figure's text: TPI1, ALDOA, HK1, PGK1, ENO1, LDHA, GPI, GAPDH, PGAM1, PKM, CTRL, IL1B, GLRX
Possible Mus musculus genes, matched automatically to the figure's text: Tpi1, Aldoa, Hk1, Pgk1, Eno1, Ldha, Pfkl, Gapdh, Pgam1, Pkm, Ctrl, Il1b, Glrx
